Possible Homo sapiens genes, matched automatically to the figure's text: CD28, IFNG, CD4, APC, CTLA4

Caption: The nature of recognized tumour antigens, immune cell migration into tumours and the expression of immune checkpoint receptors and ligands all provide opportunities for biomarker development. CD8+ T effector (Teff) cells are thought to be the major type of immune cell affected by the programmed cell death protein 1 (PD1) immunosuppressive checkpoint pathway. In contrast, cytotoxic T lymphocyte associated antigen 4 (CTLA4) predominantly regulates the activity of CD4+ T cells, both effector and regulatory (Treg) subtypes. Priming of T cells requires their recognition of processed tumour antigens presented by antigen presenting cells (APCs) such as monocytes and dendritic cells, through a unique T cell receptor (TCR) that binds to a major histocompatibility complex (MHC) molecule and tumour-derived peptide antigens. Such antigens may be generated from mutant or non-mutated tumour-associated proteins. Priming of T cells generally occurs in lymphoid tissue and CD4+ T cells provide help for CD8+ T cell priming in the form of cytokines. Both CD4+ and CD8+ T cells are then activated through co-stimulatory pathways such as CD28 B7-1 (also known as CD80) and CD28 B7-2 (also known as CD86), causing them to proliferate, secrete inflammatory cytokines, acquire cytolytic properties and migrate to sites of antigen display, that is, tumour deposits. CTLA4 has a major role in regulating the amplitude of CD4+ T cell priming and CD4+ T cell help for CD8+ T cell priming in lymphoid tissue. Within hours to days, activated T cells also begin to express the co-inhibitory receptor PD1. CD4+ T helper 1 (TH1) cells and CD8+ T cells in the tumour microenvironment (TME) produce interferon-γ (IFNγ), which, on the one hand, activates tumour killing by macrophages and antigen display by tumour cells, but, on the other hand, induces PDL1 expression by these same macrophages and tumour cells. Tumour-specific PD1+ CD8+ T cells encountering PDL1+ cells within the TME (tumour or stromal cells) will be functionally disabled. Additionally, CTLA4 expressed by Treg cells in the TME enhances their ability to suppress CD8+ T cell-dependent cytokine production and direct tumour cell killing. Drugs blocking the immune checkpoints CTLA4, PD1 and PDL1 interrupt these immunosuppressive interactions and restore the ability of T cells to eliminate antigen-expressing cancer cells.
Paper: Mechanism-driven biomarkers to guide immune checkpoint blockade in cancer therapy. Suzanne L. Topalian, et al. Nat Rev Cancer. ;16(5):275-287. PMC5381938, F1
Pathway figure: Mechanism-driven biomarkers to guide immune checkpoint blockade in cancer therapy
